Caption: Insulin signaling pathway showing binding of insulin with the insulin receptor leading to the activation of glucose transporter 4 which imports glucose into the cell. Binding of insulin to the IR activates PI3-k which produces PI4, 5P2 and PI3, 4, 5P3. These serve as docking sites for PDK1 which then mediates activation of PKB. Activated PKB can regulate transcription of target genes-PEPCK and G6Pase via Foxo-1. Increased free fatty acids may cause serine phosphorylation of IRS proteins, which in turn decreases IRS-tyrosine phosphorylation, impairing downstream effectors. pY: phosphorylated tyrosine; IR: insulin receptor; IRS: insulin receptor protein; PI3-k: phosphatidylinositol 3-kinase; PDK1: phosphoinositidedependent kinase 1; PKB: protein kinase B; Foxo-1: forkhead box protein O; PEPCK: phosphoenolpyruvate carboxykinase; G6Pase: glucose-6-phosphatase; FFA: free fatty acids; PIP2: phosphatidyl-inositol-3,4-bisphosphate; PIP3: phosphatidyl-inositol-3,4,5-tris-phosp-hate; GLUT4: glucose transporter 4.
Paper: Molecular mechanisms of insulin resistance in type 2 diabetes mellitus. Vandana Saini. World J Diabetes. 2010 Jul 15;1(3):68-75. PMC3083885, Figure 1
Pathway figure: Insulin signaling pathway showing binding of insulin with the insulin receptor leading to the activation of glucose transporter 4 which imports glucose into the cell
